Caption: Schematic illustration of the signaling pathways for SHIP-1 regulating phagocytosis and M2 polarization through the Akt–STAT5–Trib1 circuit. Infected macrophages inhibit the overexpression of PI3K by SHIP-1, preventing hyperactivation of STAT5, and Trib1, which is critical for maintaining the polarization balance of macrophages and resistance to bacteria by secreting diverse inflammatory factors and regulating phagocytosis. Depletion of SHIP-1 triggers the excessive activation of PI3K/Akt–STAT5–Trib1 signal pathway, causing macrophage polarization imbalance to superabundant switch to M2. M1 macrophage markers (TNF-α, IL-6, and IL-1β) and M2 macrophage markers (IL-10, IL-4, and arginase-1) were used to evaluate macrophage polarization. Both defect in phagocytosis and dysregulated cytokine production may cause the aggravated infection. Ultimately, impaired phagocytosis of macrophages leads to the expansion of infection.
Paper: SHIP-1 Regulates Phagocytosis and M2 Polarization Through the PI3K/Akt–STAT5–Trib1 Circuit in Pseudomonas aeruginosa Infection. Shugang Qin, et al. Front Immunol. 2020;11:307. PMC7093384, F7
Pathway figure: The signaling pathways for SHIP-1 regulating phagocytosis and M2 polarization through the Akt–STAT5–Trib1 circuit
